CREB signaling pathway
The Implication of Androgens in the Presence of Protein Kinase C to Repair Alzheimer’s Disease-Induced Cognitive Dysfunction. Sara Amiri, et al. Iran Biomed J. 2020 Mar;24(2):64-80. PMC6984714, F4

CREB signaling pathway. Several signaling pathways, including those involving PKA, PKC, DHT, and DHEA, have been associated with the regulation of de novo protein synthesis in the context of synaptic plasticity, converging on the phosphorylation of CREB at Ser133 residue to repair cognition dysfunction. PKA, protein kinase A; DHT, dehydrotestosterone; DHEA, dhedroepiandrosterone; CRE, cAMP response elements. The following binding DHT and DHEA to their receptors in the cytoplasmic membrane, several enzymes like PKC, PKA and CaMK are activated. On the other hand, the mentioned hormones activates CREB protein directly using phopsphorylation on Ser133. Activated CREB protein passes through the nucleus membrane and is bonded to its receptor to occur the gene expression

Possible Homo sapiens genes, matched automatically to the figure's text: PRKCA, PRKCE, PRKCG, PRKCH, PRKCQ, PRKCB, PRKCD, PRKCI, PRKCZ, PRKD3, PRKACG, PRKAR1A, PRKAR2A, PRKAR2B, PRKACA, PRKACB, PRKAR1B, CAMK2B, CAMK4, CAMK2A, CAMK2D, CAMK2G, CAMK1, CAMK1D, CAMK1G, ATF2, CREB5, CREB3, CREB3L3, ATF1, CREB1, CREM, CREB3L2, CREB3L1, CREB3L4
